Organism: Actinobacillus pleuropneumoniae serotype 7 (strain AP76)

Sub-pathway: L-histidine from 5-phospho-alpha-D-ribose 1-diphosphate
Step 1 of 9: ATP phosphoribosyltransferase, gene hisG (APP7_2106), UniProt B3GZG5, EC 2.4.2.17
  1-(5-phospho-beta-D-ribosyl)-ATP + diphosphate = 5-phospho-alpha-D-ribose 1-diphosphate + ATP [RHEA:18473]
  Cofactors: Mg(2+)
  Regulation: Feedback inhibited by histidine.
  Location: Cytoplasm
  Function: Catalyzes the condensation of ATP and 5-phosphoribose 1-diphosphate to form N'-(5'-phosphoribosyl)-ATP (PR-ATP). Has a crucial role in the pathway because the rate of histidine biosynthesis seems to be controlled primarily by regulation of HisG enzymatic activity.
  Evidence for the pathway: by sequence model
Step 4 of 9: 1-(5-phosphoribosyl)-5-[(5-phosphoribosylamino)methylideneamino] imidazole-4-carboxamide isomerase, gene hisA (APP7_2113), UniProt B3GZH2, EC 5.3.1.16
  1-(5-phospho-beta-D-ribosyl)-5-[(5-phospho-beta-D-ribosylamino)methylideneamino]imidazole-4-carboxamide = 5-[(5-phospho-1-deoxy-D-ribulos-1-ylimino)methylamino]-1-(5-phospho-beta-D-ribosyl)imidazole-4-carboxamide [RHEA:15469]
  Location: Cytoplasm
  Evidence for the pathway: by sequence model
Step 5 of 9: Imidazole glycerol phosphate synthase subunit HisF, gene hisF (APP7_2114), UniProt B3GZH3, EC 4.3.2.10
  5-[(5-phospho-1-deoxy-D-ribulos-1-ylimino)methylamino]-1-(5-phospho-beta-D-ribosyl)imidazole-4-carboxamide + L-glutamine = D-erythro-1-(imidazol-4-yl)glycerol 3-phosphate + 5-amino-1-(5-phospho-beta-D-ribosyl)imidazole-4-carboxamide + L-glutamate + H(+) [RHEA:24793]
  Location: Cytoplasm
  Evidence for the pathway: by sequence model
Step 6 of 9: Histidine biosynthesis bifunctional protein HisB, gene hisB (APP7_2110), UniProt B3GZG9, EC 3.1.3.15, 4.2.1.19
  D-erythro-1-(imidazol-4-yl)glycerol 3-phosphate = 3-(imidazol-4-yl)-2-oxopropyl phosphate + H2O [RHEA:11040]
  L-histidinol phosphate + H2O = L-histidinol + phosphate [RHEA:14465]
  Cofactors: Mg(2+), Zn(2+)
  Location: Cytoplasm
  Evidence for the pathway: by sequence model
Step 8 of 9: Histidine biosynthesis bifunctional protein HisB, gene hisB (APP7_2110), UniProt B3GZG9, EC 3.1.3.15, 4.2.1.19
  D-erythro-1-(imidazol-4-yl)glycerol 3-phosphate = 3-(imidazol-4-yl)-2-oxopropyl phosphate + H2O [RHEA:11040]
  L-histidinol phosphate + H2O = L-histidinol + phosphate [RHEA:14465]
  Cofactors: Mg(2+), Zn(2+)
  Location: Cytoplasm
  Evidence for the pathway: by sequence model

Pathway: L-histidine biosynthesis (amino-acid biosynthesis) in Actinobacillus pleuropneumoniae serotype 7 (strain AP76).
